MNXR137509: Fatty-Acid-Ligase-AMP--mycolic-acid

Reaction: trans-cyclopropane-methoxy-meroacid-1-ACP + AMP = trans-cyclopropane-methoxy-meroacid-1-AMP + ACP
Not balanced or not checked.

The same reaction in each source database:
- ModelSEED rxn13466 (Fatty-Acid-Ligase-AMP--mycolic-acid; FAMPL4): AMP + 2 H+ + trans-cyclopropane-methoxy-meroacid-1-ACP = ACP + trans-cyclopropane-methoxy-meroacid-1-AMP
